UMP biosynthesis via de novo pathway in Salmonella gallinarum (strain 287/91 / NCTC 13346)

Class: Pyrimidine metabolism

Sub-pathway: (S)-dihydroorotate from bicarbonate
Step 2 of 3: Aspartate carbamoyltransferase catalytic subunit, gene pyrB (SG4286), UniProt B5R9J9, EC 2.1.3.2
  carbamoyl phosphate + L-aspartate = N-carbamoyl-L-aspartate + phosphate + H(+) [RHEA:20013]
  Evidence for the pathway: by sequence model
Step 3 of 3: Dihydroorotase, gene pyrC (SG1959), UniProt B5RBD7, EC 3.5.2.3
  (S)-dihydroorotate + H2O = N-carbamoyl-L-aspartate + H(+) [RHEA:24296]
  Cofactors: Zn(2+)
  Function: Catalyzes the reversible cyclization of carbamoyl aspartate to dihydroorotate.
  Evidence for the pathway: by sequence model

Sub-pathway: orotate from (S)-dihydroorotate (quinone route)
Step 1 of 1: Dihydroorotate dehydrogenase (quinone), gene pyrD (SG0948), UniProt B5R8M3, EC 1.3.5.2
  (S)-dihydroorotate + a quinone = orotate + a quinol [RHEA:30187]
  Cofactors: FMN
  Location: Cell membrane; Peripheral membrane protein
  Function: Catalyzes the conversion of dihydroorotate to orotate with quinone as electron acceptor.
  Evidence for the pathway: by sequence model

Sub-pathway: UMP from orotate
Step 1 of 2: Orotate phosphoribosyltransferase, gene pyrE (SG3698), UniProt B5RG81, EC 2.4.2.10
  orotidine 5'-phosphate + diphosphate = orotate + 5-phospho-alpha-D-ribose 1-diphosphate [RHEA:10380]
  Cofactors: Mg(2+)
  Evidence for the pathway: by sequence model
Step 2 of 2: Orotidine 5'-phosphate decarboxylase, gene pyrF (SG1407), UniProt B5R6P3, EC 4.1.1.23
  orotidine 5'-phosphate + H(+) = UMP + CO2 [RHEA:11596]
  Evidence for the pathway: by sequence model
